A glycan

Properties
- Mass: 1184.1 (Cer)
- Composition: (Gal)2 (GalNAc)1 (Glc)1 (GlcNAc)1 (Neu5Ac)1 (Cer)1

Classification
- Lipids > SP  Sphingolipids > SP06 Acidic glycosphingolipids > SP0601 Gangliosides
- Glycan epitopes [br08111.html]

This glycan is GalNAc-3'-isoLM1.
KEGG glycan G12227
Also called: (Gal)2 (GalNAc)1 (Glc)1 (GlcNAc)1 (Neu5Ac)1 (Cer)1

Cross-references
- CCSD
- GlyTouCan: G10112QT
- JCGGDB: JCGG-STR000710
- GlycoEpitope: EP0311

References
- Fredman P et al. A new ganglioside of the lactotetraose series, GalNAc-3'-isoLM1, detected in  human meconium. J Biol Chem 264:12122-5 (1989) PMID:2473071
